Pathway figure: The regulatory mechanism of miRNAs in TLR signaling
Paper: The Interaction Between Two Worlds: MicroRNAs and Toll-Like Receptors. Recep Bayraktar, et al. Front Immunol. 2019;10:1053. PMC6527596, F1
Possible Homo sapiens genes, matched automatically to the figure's text: TLR4, TLR6, TLR10, TLR8, TLR9, TLR7, IRAK1, IRAK2, TRAF3, IL1B, TNF, MYD88, NFKB1, TLR3, SOCS1, TRAF6, IRAK3, TAB2, SOCS6, TRAF7, SNAP23, TLR1, TLR2
Possible Mus musculus genes, matched automatically to the figure's text: Tlr6, Tlr8, Tlr9, Tlr7, Irak1, Irak2, Traf3, ap, Tnf, Mir146, Myd88, Tlr3, Socs1, Traf6, Irak3, Cxcl10, Tab2, Socs6, Traf7, Snap23, Tlr1, Tlr2

Caption: Schematic of the regulatory mechanism of miRNAs in TLR signaling. Cell surface and cytoplasmic TLRs can be regulated by several miRNAs, including let-7 family members, miR-21, miR-146, and miR-155. First, miRNAs can bind directly to 3′untranslated region of TLRs or TLR-related genes, leading to modulated expression of TLRs through posttranscriptional regulation of TLR signaling. Second, miRNAs serve as physiological ligands of TLRs, such as miR-21, let-7 family members, and miR-29a, which can activate TLR signaling and stimulate the release of inflammatory cytokines and IFN genes in some cell types. Functional studies have demonstrated that these miRNAs may participate in activation of TLR signaling through regulating the NF-κB pathway and the production of inflammatory cytokines, which are shown here.
